ECM1 (extracellular matrix protein 1)
Signalling relations curated in SPIKE. Organism: Homo sapiens.

Interacts with: RERE (IP) [PMID 16713569]; ATN1 (IP) [PMID 16713569]